Organism: Homo sapiens
Source: CollecTRI2
Regulator class: DNA-binding transcription factor
Content: signed links from curated resources and from text mining of abstracts (ExTRI2); counts in brackets are statements of an increase or a decrease

Activated targets (161):
- ADAM17: ExTRI2; PMID 30709842
- ADAMTS13: NTNU Curated (2 up, 0 down); PMID 22433566
- ADAMTS5: ExTRI2; PMID 32933893
- AGTR1 (angiotensin II receptor type 1): ExTRI2, NTNU Curated (3 up, 0 down); PMID 24244341
- AGTRAP (angiotensin II receptor associated protein): ExTRI2 (2 up, 0 down); PMID 20554912
- ALOX15: ExTRI2; PMID 20861348
- ALPP: ExTRI2; PMID 18390540
- ANK1: ExTRI2; PMID 21471198
- AR (androgen receptor): ExTRI2 (2 up, 0 down); PMID 27793987, 26342199, 35781489
- ARHGEF2: ExTRI2; PMID 27835861
- ATG7: ExTRI2; PMID 32145546
- BACH1: ExTRI2; PMID 35351142
- BAX (BCL2 associated X, apoptosis regulator): ExTRI2, NTNU Curated (3 up, 0 down); PMID 21642427
- BCL2A1: ExTRI2 (3 up, 0 down); PMID 24867259
- BEST1: ExTRI2; PMID 37088729
- BMI1: ExTRI2 (2 up, 0 down); PMID 33979572
- BMP2: ExTRI2; PMID 18390540
- BRF1: ExTRI2, NTNU Curated (2 up, 0 down); PMID 19620725
- CASP3: ExTRI2; PMID 30053446
- CAST: ExTRI2; PMID 23773963
- CBR1 (carbonyl reductase 1): ExTRI2 (3 up, 0 down); PMID 25773924
- CCND1: ExTRI2 (3 up, 1 down); PMID 22684108, 36765275, 30854565, 12869389
- CD276: ExTRI2 (2 up, 0 down); PMID 34970415
- CDKN1A: ExTRI2, NTNU Curated (7 up, 0 down); PMID 21642427, 17307334, 18316600
- CEACAM3: ExTRI2 (3 up, 0 down); PMID 33247506
- CHD8: ExTRI2; PMID 36575212
- CKS2: ExTRI2; PMID 37642304
- CNR2: ExTRI2; PMID 25855725
- CS: ExTRI2; PMID 20395397
- CTH: ExTRI2 (2 up, 0 down); PMID 22133746
- DDIT4: NTNU Curated, DoRothEA_A; PMID 15751966, 16008523
- DNMT1: ExTRI2; PMID 26516701
- DPP3: ExTRI2, NTNU Curated (2 up, 0 down); PMID 20236318
- DUSP6: ExTRI2; PMID 10811804
- EGR1: ExTRI2, HTRI, TFactS, NTNU Curated, DoRothEA_A (76 up, 4 down); PMID 15449318, 11739517, 12374773, 16840354, 17967787, 18434015, 18814180, 19417216 and 58 more
- EGR2: ExTRI2; PMID 20554967
- EGR4: ExTRI2; PMID 22454534
- EIF2AK1: ExTRI2, TRRUST, NTNU Curated (2 up, 0 down); PMID 19133234
- EPHB1: ExTRI2 (2 up, 1 down); PMID 18616461, 8007980
- ERBB2: ExTRI2, TRRUST, TFactS, DoRothEA_A; PMID 7914192, 12713734
- ETV1: ExTRI2; PMID 36109787
- EZH2: ExTRI2, TRRUST (3 up, 0 down); PMID 22222375, 21499305
- F3: ExTRI2, TFactS; PMID 11520792
- FBXW7: ExTRI2 (4 up, 1 down); PMID 33979572, 34175129
- FGF9 (fibroblast growth factor 9): ExTRI2 (2 up, 0 down); PMID 16982695
- FOS (Fos proto-oncogene, AP-1 transcription factor subunit): ExTRI2, TRRUST, TFactS, NTNU Curated, DoRothEA_A (126 up, 2 down); PMID 11313879, 11846562, 20682780, 8986626, 11557580, 11850800, 12231642, 15607527 and 124 more
- FOSL1: ExTRI2, TRRUST, NTNU Curated, DoRothEA_A (6 up, 2 down); PMID 15806162, 17082637, 37971884, 30053446, 11557580, 16490785
- FOXC1: ExTRI2; PMID 33522955
- FUT1: ExTRI2, NTNU Curated (2 up, 0 down); PMID 23533340
- FUT4: ExTRI2, TRRUST, TFactS, DoRothEA_A; PMID 11006292, 33150801
- GADD45A: ExTRI2 (2 up, 0 down); PMID 25004251, 30849179
- GAL: ExTRI2 (2 up, 0 down); PMID 8007980, 14576829
- GDNF: ExTRI2 (2 up, 0 down); PMID 19721135, 36765275
- GH1: ExTRI2; PMID 20395397
- GLUD1: ExTRI2 (4 up, 0 down); PMID 32034306, 35831581
- GPC3: ExTRI2; PMID 31168873
- GPX4: ExTRI2; PMID 35962333
- HBG1: ExTRI2 (4 up, 0 down); PMID 33744764
- HMGXB4: ExTRI2; PMID 37108449
- HMOX1: ExTRI2, NTNU Curated (5 up, 0 down); PMID 20348279
- HOXA10: ExTRI2 (3 up, 0 down); PMID 29729275
- HSD3B1: ExTRI2; PMID 37009898
- IER2: ExTRI2, DoRothEA_A; PMID 10903500
- IER3: ExTRI2 (2 up, 0 down); PMID 25066273
- IGFBP3: ExTRI2; PMID 27563882
- IL10: ExTRI2 (2 up, 0 down); PMID 24130510, 29368606
- IL12B: ExTRI2; PMID 37651886
- IL2 (interleukin 2): ExTRI2; PMID 11441089
- JAM2 (junctional adhesion molecule 2): ExTRI2 (2 up, 0 down); PMID 19164472
- JUN: ExTRI2; PMID 17074809, 19840937, 8586671, 14673163
- KATNA1: ExTRI2; PMID 30789974
- KATNB1: ExTRI2, NTNU Curated (2 up, 0 down); PMID 23894477
- KIF26B: ExTRI2 (3 up, 0 down); PMID 34817735
- KIFC1: ExTRI2; PMID 37339943
- KRAS (KRas proto-oncogene, GTPase): ExTRI2; PMID 30506648
- LBX2: ExTRI2 (3 up, 0 down); PMID 34080639
- LGALS4: ExTRI2; PMID 11151091
- MALT1: ExTRI2 (2 up, 0 down); PMID 29371921
- MAOA: ExTRI2; PMID 33513133, 31115504
- MAP2K6: ExTRI2; PMID 26079882
- MCL1: ExTRI2, HTRI, TRRUST, TFactS, NTNU Curated, Pavlidis2021, DoRothEA_A (11 up, 1 down); PMID 21258408, 9880563, 21362474, 23158473, 15542842, 26264181, 33979572, 28491825 and 1 more
- MDM4: ExTRI2, DoRothEA_A (2 up, 0 down); PMID 33429878
- MECOM: ExTRI2, TRRUST, NTNU Curated (2 up, 0 down); PMID 22689058, 25219965
- MIR100HG (mir-100-let-7a-2-mir-125b-1 cluster host gene): ExTRI2 (3 up, 0 down); PMID 30551532, 32715641
- MIR10A: ExTRI2; PMID 37926194
- MIR144: ExTRI2; PMID 26030000
- MIR17HG: ExTRI2; PMID 34145399
- MIR210: ExTRI2 (4 up, 0 down); PMID 24446066, 23579275, 25341039
- MIR215: ExTRI2; PMID 36522730
- MIR30C1: ExTRI2; PMID 29440633
- MIR31: ExTRI2; PMID 26747707
- MIR320A: ExTRI2 (2 up, 0 down); PMID 30066913
- MIR34A: ExTRI2 (2 up, 0 down); PMID 19696787, 26667302
- MMP13: ExTRI2, DoRothEA_A (5 up, 0 down); PMID 27789988, 17724016
- MMP2: ExTRI2 (2 up, 0 down); PMID 21687932, 23711433, 26864615
- MMP9: ExTRI2, NTNU Curated (16 up, 1 down); PMID 18240315, 19554388, 34425812, 22835547, 29621430, 26113783, 21687932, 23711433 and 2 more
- MUC4: ExTRI2, TRRUST, SIGNOR, NTNU Curated (5 up, 0 down); PMID 19757157
- MYC: ExTRI2 (3 up, 0 down); PMID 19900447, 18356083, 26860615
- MYLK3: ExTRI2; PMID 24121020
- NANOG: ExTRI2; PMID 33672811
- NFATC1: ExTRI2; PMID 26079882
- NPTX1: ExTRI2; PMID 28178527
- NR1H2: ExTRI2, NTNU Curated, DoRothEA_A (3 up, 0 down); PMID 17626048, 2248742
- NR4A1: ExTRI2, GOA, DoRothEA_A (2 up, 0 down); PMID 31146003
- NRG3: ExTRI2; PMID 25681686
- NTF3: ExTRI2 (2 up, 0 down); PMID 22544632
- OGT: ExTRI2; PMID 26318312
- ONECUT2: ExTRI2; PMID 34839358
- PER2: ExTRI2, NTNU Curated (3 up, 0 down); PMID 23816566, 30343691
- PLA2G4A: ExTRI2 (4 up, 0 down); PMID 24441870, 21678415
- PLEK2: ExTRI2; PMID 31498891
- PLXDC2: ExTRI2; PMID 37089864
- PMEPA1: ExTRI2; PMID 25482449
- POU5F1: ExTRI2; PMID 33672811
- PRKCA: ExTRI2, SIGNOR, NTNU Curated, DoRothEA_A (15 up, 1 down); PMID 16297876, 26010542, 28928894, 26076018, 27542222, 17950002, 22559731
- PRL: ExTRI2, NTNU Curated (11 up, 0 down); PMID 11340077, 24075908, 8798730, 7499246
- PSMB8: ExTRI2 (3 up, 0 down); PMID 31812014
- PSMD1 (proteasome 26S subunit, non-ATPase 1): ExTRI2; PMID 30308183
- PTBP1 (polypyrimidine tract binding protein 1): ExTRI2 (2 up, 0 down); PMID 33621196, 26860615
- PTGS2: ExTRI2, NTNU Curated (5 up, 0 down); PMID 17505916, 23818898, 21678415
- PTK2: ExTRI2; PMID 18247360
- PTPRZ1: ExTRI2, HTRI, TRRUST, DoRothEA_A; PMID 20224786
- RBM20: ExTRI2 (2 up, 0 down); PMID 31614708
- RPS6KA1 (ribosomal protein S6 kinase A1): ExTRI2 (2 up, 0 down); PMID 12498787
- RUNX2: ExTRI2, TFactS, NTNU Curated (3 up, 0 down); PMID 19017640
- SERPINE1: ExTRI2, NTNU Curated (5 up, 0 down); PMID 20727996, 23711433, 22078208
- SERPINE2: ExTRI2; PMID 27876880
- SIRPA: ExTRI2; PMID 32296015
- SKP2: ExTRI2, TRRUST; PMID 16969077
- SLC2A1 (solute carrier family 2 member 1): ExTRI2, NTNU Curated (4 up, 0 down); PMID 21846717
- SMAD3: ExTRI2; PMID 25482449
- SNAI1: ExTRI2 (2 up, 0 down); PMID 23045282, 37209940
- SNAI2: ExTRI2; PMID 26810856
- SNHG7: ExTRI2; PMID 32898531
- SOCS3: ExTRI2; PMID 35614034
- SOD1: ExTRI2, TFactS, NTNU Curated, DoRothEA_A (6 up, 2 down); PMID 10191264, 17362897, 33672811, 21796667
- SOX18: ExTRI2; PMID 32616889
- SOX2: ExTRI2; PMID 33672811
- SPP1: ExTRI2 (2 up, 0 down); PMID 18390540, 16440309
- SRF (serum response factor): ExTRI2, TRRUST, NTNU Curated, DoRothEA_A (4 up, 0 down); PMID 15531578, 31255599, 18160653, 26589769, 31882856
- STUB1: ExTRI2; PMID 35343345
- SYTL2: ExTRI2; PMID 30555578
- TBP: ExTRI2, NTNU Curated, DoRothEA_A (2 up, 0 down); PMID 17074809, 17499043, 23454483, 18710943
- TERT: ExTRI2; PMID 27852061
- TH (tyrosine hydroxylase): ExTRI2, GEREDB (4 up, 0 down); PMID 16515541
- TLR4: ExTRI2; PMID 15537384
- TLR9: ExTRI2, TRRUST, NTNU Curated, DoRothEA_A (2 up, 0 down); PMID 15294971
- TMEM131L (transmembrane 131 like): NTNU Curated (3 up, 0 down); PMID 23117818
- TNF: ExTRI2, TFactS, CytReg, NTNU Curated, DoRothEA_A (11 up, 0 down); PMID 10913190, 11520792, 11739517, 37651886, 26921441, 19332535, 10933809
- TNFRSF10B: ExTRI2, TRRUST, NTNU Curated (10 up, 0 down); PMID 21044953, 22065586, 27222248
- TNFRSF14: ExTRI2; PMID 24732433
- TRIP4: ExTRI2; PMID 32275642
- TRPM2: ExTRI2 (2 up, 0 down); PMID 31104318
- TWIST1: ExTRI2; PMID 37926194
- VCAM1: ExTRI2; PMID 26071554
- VEGFA: ExTRI2 (3 up, 0 down); PMID 25341039, 11741977
- YTHDF1: ExTRI2; PMID 36439881
- ZC3H12A: ExTRI2, NTNU Curated, Pavlidis2021 (5 up, 0 down); PMID 20137095, 23711433, 32218530
- ZC3H4: ExTRI2; PMID 32218530
- ZFP36: ExTRI2, TRRUST, NTNU Curated (5 up, 0 down); PMID 22433566, 23711433
- ZNF598: ExTRI2; PMID 29464043

Repressed targets (45):
- ABCA1 (ATP binding cassette subfamily A member 1): ExTRI2 (3 up, 3 down); PMID 29678642, 35902881
- ABCG1 (ATP binding cassette subfamily G member 1): ExTRI2 (3 up, 3 down); PMID 29678642, 35902881
- APOA1 (apolipoprotein A1): NTNU Curated; PMID 22267484
- AXL (AXL receptor tyrosine kinase): ExTRI2; PMID 26667302
- BACH2 (BACH transcriptional regulator 2): ExTRI2 (0 up, 2 down); PMID 29129929
- BAK1 (BCL2 antagonist/killer 1): ExTRI2; PMID 28491825
- CCL22 (C-C motif chemokine ligand 22): ExTRI2; PMID 21085923
- CDCA4 (cell division cycle associated 4): ExTRI2; PMID 33640603
- CDH1 (cadherin 1): ExTRI2 (1 up, 2 down); PMID 34425812, 26810856, 23045282
- CELF2 (CUGBP Elav-like family member 2): ExTRI2 (0 up, 2 down); PMID 35941836
- CLDND1 (claudin domain containing 1): ExTRI2 (4 up, 1 down); PMID 35892692
- CXCL10 (C-X-C motif chemokine ligand 10): ExTRI2; PMID 21085923
- DAPK3 (death associated protein kinase 3): ExTRI2 (2 up, 1 down); PMID 35470010
- DEPTOR (DEP domain containing MTOR interacting protein): ExTRI2 (0 up, 3 down); PMID 34540820
- DROSHA (drosha ribonuclease III): ExTRI2; PMID 25351346
- FEN1 (flap structure-specific endonuclease 1): ExTRI2 (0 up, 3 down); PMID 30712236, 37326412
- GPD1L (glycerol-3-phosphate dehydrogenase 1 like): ExTRI2; PMID 25341039
- HDAC2 (histone deacetylase 2): ExTRI2; PMID 36107384
- HSD11B2 (hydroxysteroid 11-beta dehydrogenase 2): ExTRI2; PMID 29486207
- ITGB6 (integrin subunit beta 6): ExTRI2 (0 up, 2 down); PMID 26861876, 31877385
- LATS1 (large tumor suppressor kinase 1): ExTRI2 (0 up, 2 down); PMID 30551532
- LATS2 (large tumor suppressor kinase 2): ExTRI2 (0 up, 2 down); PMID 30551532
- LPA (lipoprotein(a)): ExTRI2 (0 up, 5 down); PMID 24700140, 29178936, 22267484
- LRG1 (leucine rich alpha-2-glycoprotein 1): ExTRI2 (1 up, 1 down); PMID 31602408
- MAZ (MYC associated zinc finger protein): ExTRI2; PMID 30610159
- MIR134 (microRNA 134): ExTRI2 (0 up, 4 down); PMID 33621196, 28206956
- MYLK (myosin light chain kinase): ExTRI2, NTNU Curated, DoRothEA_A (1 up, 8 down); PMID 16260603, 20406328
- MYOCD (myocardin): ExTRI2, NTNU Curated (1 up, 2 down); PMID 16260603, 31255599
- MYOT (myotilin): ExTRI2; PMID 31094056
- NFE2L2 (NFE2 like bZIP transcription factor 2): ExTRI2; PMID 30053446
- NR1I3 (nuclear receptor subfamily 1 group I member 3): ExTRI2, NTNU Curated (4 up, 1 down); PMID 19302787, 30364229
- OCLN (occludin): ExTRI2 (0 up, 3 down); PMID 34425812, 32683294
- PSEN1 (presenilin 1): ExTRI2, TRRUST, TFactS, GOA, NTNU Curated, DoRothEA_A (3 up, 4 down); PMID 12750007, 12928043, 27163808, 33672811
- PTEN (phosphatase and tensin homolog): ExTRI2 (0 up, 3 down); PMID 30015900
- RUNX1 (RUNX family transcription factor 1): ExTRI2; PMID 22689058, 28391050
- RUNX3 (RUNX family transcription factor 3): ExTRI2; PMID 22222375
- SLU7 (spliceosome associated SLU7): ExTRI2, DoRothEA_A; PMID 17804646
- SMN1 (survival of motor neuron 1, telomeric): ExTRI2, NTNU Curated; PMID 21362474, 33672811, 23467345
- SPAST (spastin): ExTRI2, NTNU Curated (0 up, 3 down); PMID 21395583, 30789974, 23894477
- SQSTM1 (sequestosome 1): ExTRI2 (1 up, 1 down); PMID 30789974
- SYNM (synemin): ExTRI2; PMID 31461342
- SYTL1 (synaptotagmin like 1): ExTRI2 (0 up, 2 down); PMID 36107384
- TAB1 (TGF-beta activated kinase 1 (MAP3K7) binding protein 1): ExTRI2 (1 up, 1 down); PMID 28206956
- TAGLN (transgelin): ExTRI2, NTNU Curated, DoRothEA_A (0 up, 7 down); PMID 16260603, 20802137, 22811558
- TIMP1 (TIMP metallopeptidase inhibitor 1): ExTRI2; PMID 34425812

Targets with no sign in the literature, given a positive sign by the database's default rules (80):
- ACAN (aggrecan): ExTRI2; PMID 20627123
- ACHE (acetylcholinesterase (Yt blood group)): ExTRI2, TFactS; PMID 20847060
- ACTA2 (actin alpha 2, smooth muscle): ExTRI2, DoRothEA_A; PMID 31255599, 10654256
- AIRE (autoimmune regulator): ExTRI2; PMID 29795364
- AVP (arginine vasopressin): ExTRI2; PMID 24053164
- AXIN2 (axin 2): ExTRI2; PMID 34281460
- BCL6 (BCL6 transcription repressor): ExTRI2; PMID 36377663
- CACNA2D1 (calcium voltage-gated channel auxiliary subunit alpha2delta 1): ExTRI2; PMID 32369417
- CCN5 (cellular communication network factor 5): ExTRI2, TRRUST; PMID 16740701
- CCT8 (chaperonin containing TCP1 subunit 8): ExTRI2, TFactS, NTNU Curated; PMID 12788937
- CDC7 (cell division cycle 7): ExTRI2; PMID 35942091
- CDK6 (cyclin dependent kinase 6): ExTRI2; PMID 36882524
- CDKN1B (cyclin dependent kinase inhibitor 1B): DoRothEA_A
- CFP (complement factor properdin): ExTRI2; PMID 9795224
- CITED2 (Cbp/p300 interacting transactivator with ED-rich tail 2): ExTRI2, TRRUST, DoRothEA_A; PMID 16740701
- COXFA4L2 (cytochrome c oxidase hypoxia associated subunit FA4L2): ExTRI2; PMID 29158991
- CREB1 (cAMP responsive element binding protein 1): ExTRI2; PMID 31115504
- CXCL8 (C-X-C motif chemokine ligand 8): ExTRI2; PMID 28982580
- DAP3 (death associated protein 3): ExTRI2, TRRUST, NTNU Curated; PMID 19536094
- DEFB103B (defensin beta 103B): ExTRI2; PMID 30275324
- DMP1 (dentin matrix acidic phosphoprotein 1): ExTRI2; PMID 22134916
- DSPP (dentin sialophosphoprotein): ExTRI2; PMID 22134916
- DUSP18 (dual specificity phosphatase 18): ExTRI2; PMID 26503224
- DUSP5 (dual specificity phosphatase 5): ExTRI2; PMID 26691724
- F2 (coagulation factor II, thrombin): DoRothEA_A
- FADS2 (fatty acid desaturase 2): ExTRI2; PMID 19546342
- FGF11 (fibroblast growth factor 11): ExTRI2; PMID 15944803
- FN1 (fibronectin 1): ExTRI2; PMID 31115504
- FZD8 (frizzled class receptor 8): ExTRI2, NTNU Curated; PMID 15809770
- GNRH1 (gonadotropin releasing hormone 1): ExTRI2; PMID 11600542
- GNRHR (gonadotropin releasing hormone receptor): ExTRI2; PMID 11600542
- HBB (hemoglobin subunit beta): ExTRI2; PMID 31115504
- IFT27 (intraflagellar transport 27): ExTRI2; PMID 35780559
- IGF1R (insulin like growth factor 1 receptor): ExTRI2; PMID 31366500
- IGHD (immunoglobulin heavy constant delta): ExTRI2; PMID 9795224
- IKZF1 (IKAROS family zinc finger 1): ExTRI2; PMID 20596648
- IL4 (interleukin 4): ExTRI2; PMID 29368606, 8996240
- IPO4 (importin 4): ExTRI2; PMID 28254634
- ITGB1 (integrin subunit beta 1): ExTRI2; PMID 31877385
- ITGB5 (integrin subunit beta 5): ExTRI2; PMID 31877385
- JUNB (JunB proto-oncogene, AP-1 transcription factor subunit): DoRothEA_A
- LCN2 (lipocalin 2): ExTRI2; PMID 31115504
- LHCGR (luteinizing hormone/choriogonadotropin receptor): ExTRI2; PMID 11600542
- LRP5 (LDL receptor related protein 5): ExTRI2, NTNU Curated; PMID 18073493
- LY96 (lymphocyte antigen 96): DoRothEA_A
- MAPK1 (mitogen-activated protein kinase 1): TFactS
- MIR200B (microRNA 200b): ExTRI2; PMID 24072701
- MS4A1 (membrane spanning 4-domains A1): ExTRI2; PMID 32482755
- MYH11 (myosin heavy chain 11): TFactS
- OPRM1 (opioid receptor mu 1): ExTRI2; PMID 23702428
- PAX6 (paired box 6): ExTRI2; PMID 31115504
- PBK (PDZ binding kinase): ExTRI2; PMID 37226642
- PDGFB (platelet derived growth factor subunit B): ExTRI2, TRRUST, TFactS, DoRothEA_A; PMID 9690620, 21911740, 34953958
- PHB2 (prohibitin 2): ExTRI2; PMID 28511966
- PIN1 (peptidylprolyl cis/trans isomerase, NIMA-interacting 1): ExTRI2; PMID 24072701
- PLAT (plasminogen activator, tissue type): ExTRI2; PMID 15590693
- POMP (proteasome maturation protein): ExTRI2; PMID 34651428
- PRKCI (protein kinase C iota): NTNU Curated; PMID 14670960
- PROM1 (prominin 1): ExTRI2; PMID 33672811
- PYGO2 (pygopus family PHD finger 2): NTNU Curated; PMID 18314487
- RAB10 (RAB10, member RAS oncogene family): ExTRI2; PMID 31812014
- RAD51 (RAD51 recombinase): ExTRI2; PMID 32719412
- RHOB (ras homolog family member B): ExTRI2; PMID 9388198
- SLC6A4 (solute carrier family 6 member 4): ExTRI2; PMID 10673778
- SMN2 (survival of motor neuron 2, centromeric): ExTRI2; PMID 23467345
- SP3 (Sp3 transcription factor): ExTRI2; PMID 16024108
- SST (somatostatin): ExTRI2, NTNU Curated; PMID 7499246
- STK35 (serine/threonine kinase 35): ExTRI2; PMID 35780559
- TBC1D25 (TBC1 domain family member 25): ExTRI2; PMID 7927346
- TOMM22 (translocase of outer mitochondrial membrane 22): ExTRI2; PMID 28511966
- TPO (thyroid peroxidase): ExTRI2; PMID 27852061
- TWF2 (twinfilin actin binding protein 2): TFactS
- UBA1 (ubiquitin like modifier activating enzyme 1): ExTRI2; PMID 28511966
- UBE2D3 (ubiquitin conjugating enzyme E2 D3): ExTRI2; PMID 28511966
- UCP1 (uncoupling protein 1): ExTRI2; PMID 37456852
- USE1 (unconventional SNARE in the ER 1): ExTRI2; PMID 23702428
- VANGL1 (VANGL planar cell polarity protein 1): ExTRI2; PMID 15809738
- VIL1 (villin 1): DoRothEA_A
- WNT3 (Wnt family member 3): ExTRI2; PMID 15754041
- WNT7A (Wnt family member 7A): ExTRI2; PMID 15756457

Regulator: ELK1 (ETS transcription factor ELK1)
